Avermectin B1a (cpd08780) in ModelSEED biochemistry

formula C48H72O14, charge 0, mass 872.0; SMILES CC[C@H](C)[C@H]1O[C@]2(C=C[C@@H]1C)C[C@@H]1C[C@@H](C/C=C(\C)[C@@H](O[C@H]3C[C@H](OC)[C@@H](O[C@H]4C[C@H](OC)[C@@H](O)[C@H](C)O4)[C@H](C)O3)[C@@H](C)/C=C/C=C3\CO[C@@H]4[C@H](O)C(C)=C[C@@H](C(=O)O1)[C@]34O)O2; InChIKey RRZXIRBKKLTSOM-XPNPUAGNSA-N

KEGG C11983; MetaCyc CPD-12963

Formed in:
- dTDP-L-oleandrose + Avermectin B1a monosaccharide <=> H+ + dTDP + Avermectin B1a (rxn04350, EC 2.4.1.-)
- H2O [inside] + ATP [inside] + Avermectin B1a [inside] => ADP [inside] + Phosphate [inside] + H+ [inside] + Avermectin B1a [outside] (rxn18730, EC 3.6.3.44)